Reaction class: N4x-N4y:*-C1a:C8x+C8y-C8x+C8y
KEGG reaction class RC01827 (atom-type changes at the reaction centre, the different atoms and the matched atoms)

[Substrate-product pairs]
Xanthine / 7-Methylxanthine
Theophylline / Caffeine
Theobromine / 3-Methylxanthine
1,7-Dimethylxanthine / 1-Methylxanthine

[Reactions]
1,7-Dimethylxanthine <=> 1-Methylxanthine (R07943)
1,7-Dimethylxanthine + NADH + H+ + Oxygen <=> 1-Methylxanthine + NAD+ + Formaldehyde + H2O (R07959)
1,7-Dimethylxanthine + NADPH + H+ + Oxygen <=> 1-Methylxanthine + NADP+ + Formaldehyde + H2O (R07960)
Theobromine + NADH + H+ + Oxygen <=> 3-Methylxanthine + NAD+ + Formaldehyde + H2O (R07963)
Theobromine + NADPH + H+ + Oxygen <=> 3-Methylxanthine + NADP+ + Formaldehyde + H2O (R07964)
7-Methylxanthine + NADH + H+ + Oxygen <=> Xanthine + NAD+ + Formaldehyde + H2O (R07965)
7-Methylxanthine + NADPH + H+ + Oxygen <=> Xanthine + NADP+ + Formaldehyde + H2O (R07966)
Caffeine + NADH + H+ + Oxygen <=> Theophylline + NAD+ + Formaldehyde + H2O (R07971)
Caffeine + NADPH + H+ + Oxygen <=> Theophylline + NADP+ + Formaldehyde + H2O (R07972)

[Pathways]
Caffeine metabolism (rn00232)
Metabolic pathways (rn01100)
Biosynthesis of secondary metabolites (rn01110)
Microbial metabolism in diverse environments (rn01120)

[Orthologs]
cytochrome P450 family 1 subfamily A2 [EC:1.14.14.1] (K07409)
7-methylxanthine demethylase [EC:1.14.13.128] (K21724)
